A pathway in Mus musculus.

Interactions (the order is not curated; it follows the arrows of the diagram):
1. Agt -> Angiotensin I (promoted by Ren1)
2. Angiotensin I -> Angiotensin II (promoted by Ace)
3. Angiotensin II -> Group object (Agtr2, Agtr1 (Agtr1a))
4. Group object (Agtr2, Agtr1 (Agtr1a)) -> Aldosterone (dashed line)
5. Kng1 -> Bradykinin
6. Bradykinin -> Bdkrb2 (promoted by Ace)
7. Bdkrb2 -> Nos3
8. ACE Inhibitor -| Ace

Genes and proteins (8): Ace, Kng1, Agtr2, Agtr1a, Ren1, Nos3, Agt, Bdkrb2

Metabolites: Bradykinin, Angiotensin II, Aldosterone, Angiotensin I, ACE Inhibitor

Pathway name: ACE inhibitor pathway
Organism: Mus musculus. WikiPathways WP396.
Classified as: ACE inhibitor drug pathway

The renin-angiotensin-aldosterone system (RAAS) is central to the control of blood pressure and the target of several types of anti-hypertensive drugs. This pathway depicts a simplified representation of the pharmacodynamics (PD) of RAAS-acting drugs including candidate genes for the pharmacogenomics (PGx) of ACE inhibitors, angiotensin receptor blockers (ARBs), renin inhibitor aliskiren and aldosterone receptor antagonists.
Source: PharmGKB (http://www.pharmgkb.org/do/serve?objId=PA2023&objCls=Pathway)

Diagram labels: Cell Membrane
References:
- Hamming I et al. (2007) The emerging role of ACE2 in physiology and disease. J Pathol. PMID 17464936